C5-Branched dibasic acid metabolism (ec00660)

Organism: Escherichia coli K-12 MG1655
Source: ECMDB

Proteins
3-isopropylmalate dehydrogenase (leuB, b0073, P30125); Acetolactate synthase isozyme 1 large subunit (ilvB, b3671, P08142); Acetolactate synthase isozyme 1 small subunit (ilvN, b3670, P0ADF8); Acetolactate synthase isozyme 2 small subunit (ilvM, b3769, P0ADG1); Acetolactate synthase isozyme 3 large subunit (ilvI, b0077, P00893); Acetolactate synthase isozyme 3 small subunit (ilvH, b0078, P00894); Succinyl-CoA ligase [ADP-forming] subunit alpha (sucD, b0729, P0AGE9); Succinyl-CoA ligase [ADP-forming] subunit beta (sucC, b0728, P0A836)

Metabolites
(S)-2-Acetolactate; 2-Acetolactate; 2-Isopropyl-3-oxosuccinate; 2-Ketobutyric acid; 3-Isopropylmalate; ADP; Acetic acid; Adenosine triphosphate; Carbon dioxide; Coenzyme A; D-Erythro-3-Methylmalate; Glyoxylic acid; Hydrogen ion; Itaconic acid; Ketoleucine; L-Glutamate; NAD; NADH; Oxoglutaric acid; Phosphate; Propanoyl phosphate; Propionyl-CoA; Pyruvic acid; Succinic acid; Succinyl-CoA; alpha-Ketoglutarate; cis-Aconitic acid

Reactions of these enzymes among the pathway's metabolites
1. Succinyl-CoA + Adenosine diphosphate + Phosphate + ADP => Adenosine triphosphate + Coenzyme A + Succinic acid; enzyme: Succinyl-CoA ligase [ADP-forming] subunit alpha (sucD), Succinyl-CoA ligase [ADP-forming] subunit beta (sucC)
2. 2-Acetolactate + Carbon dioxide <=> 2 Pyruvic acid (R00006; PMID 22102590); enzyme: Acetolactate synthase isozyme 1 large subunit (ilvB), Acetolactate synthase isozyme 1 small subunit (ilvN), Acetolactate synthase isozyme 2 small subunit (ilvM), Acetolactate synthase isozyme 3 large subunit (ilvI), Acetolactate synthase isozyme 3 small subunit (ilvH)
3. 2 Pyruvic acid => 2-Acetolactate + Carbon dioxide (R00006; PMID 22102590); enzyme: Acetolactate synthase isozyme 1 large subunit (ilvB), Acetolactate synthase isozyme 1 small subunit (ilvN), Acetolactate synthase isozyme 2 small subunit (ilvM), Acetolactate synthase isozyme 3 large subunit (ilvI), Acetolactate synthase isozyme 3 small subunit (ilvH)